EC 4.2.1.84: nitrile hydratase (BRENDA) (part 8 of 13)
Reaction: an aliphatic amide = A nitrile + H2O

Specific activity:
- 0.078+/-0.003 micromol/h/mg cells, conversion of 2,2-dimethylcyclopropanecarbonitrile into 2,2-dimethylcyclopropanecarboxylic acid by nitrile hydratase/amidase; Nocardia transvalensis [Yeom 2007]
- 0.096 +/- 0.003 micromol/h/mg cells, conversion of 2,2-dimethylcyclopropane carbonitrile into 2,2-dimethylcyclopropanecarboxylic acid by nitrile hydratase/amidase; Rhodococcus erythropolis [Yeom 2007]
- 0.109 +/- 0.002 micromol/h/mg cells, conversion of 2,2-dimethylcyclopropanecarbonitrile into 2,2-dimethylcyclopropanecarboxylic acid by nitrile hydratase/amidase; Rhodococcus rhodochrous [Yeom 2007]
- 0.18 +/- 0.009, micromol/min/ml, maximum activity after 21 h, strain YHJ-5; Rhodococcus erythropolis [Song 2007c]
- 0.220 +/- 0.006 micromol/h/mg cells, conversion of 2,2-dimethylcyclopropanecarbonitrile into 2,2-dimethylcyclopropanecarboxylic acid by nitrile hydratase/amidase; Comamonas oleophilus [Yeom 2007]
- 0.3 +/- 0.01, micromol/min/ml, maximum activity after 21 h, strain YHJ-2; Rhodococcus erythropolis [Song 2007c]
- 0.438 +/- 0.01 micromol/h/mg cells, conversion of 2,2-dimethylcyclopropanecarbonitrile into 2,2-dimethylcyclopropanecarboxylic acid by nitrile hydratase/amidase; Rhodococcus rhodochrous [Yeom 2007]
- 1.12 +/- 0.03, micromol/min/ml, maximum activity after 21 h, strain YHJ-3; Rhodococcus erythropolis [Song 2007c]
- 141 U/mg of dry cells, Am 324 mutant strain; Pseudomonas chlororaphis [Yamada 1996]
- 4.96 +/- 0.18, micromol/min/ml, maximum activity after 6 h, strain YHJ-1; Rhodococcus erythropolis [Song 2007c]
- GroES/GroEL chaperone leads to doubling of NHase activity in the strain YHJ-3; Rhodococcus erythropolis [Song 2007c]
- activity increases by irradiation with light; Corynebacterium sp. [Nakajima 1987]
- chaperone protein DnaK-DnaJ-GrpE (pKJE7) lead to 20% decrease of normal NHase activity in the strains YHJ-1 and YHJ-3; Rhodococcus erythropolis [Song 2007c]
- chaperone proteins lead to loss of NHase activity in the strain YHJ-2; Rhodococcus erythropolis [Song 2007c]
- effect of different organic and inorganic compounds on activity; Corynebacterium pseudodiphtheriticum [Li 1992]
- no activity in S122A and S122D mutant proteins; Nocardia sp. [Yu 2006]
- no conversion of KCN; Rhodococcus sp. [Song 2007b]
- no detectable NHase activity in the strains YHJ-4 and YHJ-6; Rhodococcus erythropolis [Song 2007c]
- no detectable effect of GroES/GroEL chaperone on NHase activity in the strain YHJ-1; Rhodococcus erythropolis [Song 2007c]
- no detectable effect of chaperone proteins on NHase activity in the strain YHJ-4; Rhodococcus erythropolis [Song 2007c]
- no or reduced activity in NhpR transcriptional regulator defective mutants; Pseudomonas chlororaphis [Sakashita 2008]
- optimization of reaction conditions (pH, temperature, organic solvent) for conversion of 2,2-dimethylcyclopropanecarbonitrile into (S)-2,2-dimethylcyclopropanecarboxylic acid by nitrile hydratase/amidase enzyme system; Rhodococcus erythropolis [Yeom 2007]
- the specific enzyme activity of the enzyme from Rhodococcus rhodochrous M33 recombinantly expressed in Corynebacterium glutamicum glutamicum cells is about 0.0136 mM/min/mg dry cell weight (DCW); Rhodococcus rhodochrous [Kang 2014]
- vmax: 28 +/- 5 nmol/min/mg, NilCo; Comamonas testosteroni [Sari 2007]
- vmax: 30 +/- 5 nmol/min/mg, NilFe; Comamonas testosteroni [Sari 2007]
- 0.018 µmol/min/mg (0.5 mM NaNO2, NilFe); Comamonas testosteroni [Sari 2007]
- 0.084 µmol/min/mg; Rhodococcus rhodochrous [Nagasawa 1988]
- 0.18 µmol/min/mg (strain 02-10230, in absence of crotonamide, pH 7.5, temperature not specified in the publication); Rhizobium leguminosarum [Kobayashi 1995]
- 0.22 µmol/min/mg (strain 03-03046, in absence of crotonamide, pH 7.5, temperature not specified in the publication); Sinorhizobium meliloti [Kobayashi 1995]
- 0.27 µmol/min/mg (strain 02-10041, in absence of crotonamide, pH 7.5, temperature not specified in the publication); Rhizobium leguminosarum [Kobayashi 1995]
- 0.3 µmol/min/mg (strain 03-03119, in absence of crotonamide, pH 7.5, temperature not specified in the publication); Rhizobium leguminosarum [Kobayashi 1995]
- 1.11 µmol/min/mg (strain 02-10056, in presence of crotonamide, pH 7.5, temperature not specified in the publication); Mesorhizobium loti [Kobayashi 1995]
- 1.12 µmol/min/mg (strain 02-10230, in presence of crotonamide, pH 7.5, temperature not specified in the publication); Rhizobium leguminosarum [Kobayashi 1995]
- 1.41 µmol/min/mg (strain 02-10056, in absence of crotonamide, pH 7.5, temperature not specified in the publication); Mesorhizobium loti [Kobayashi 1995]
- 1.82 µmol/min/mg (acrylamide (500 g/l)); Rhodococcus sp. [Wang 2007a]
- 100 µmol/min/mg (+/- 15, substrate: 5-cyanovaleric acid, NilFe); Comamonas testosteroni [Sari 2007]
- 100 µmol/min/mg (recombinant enzyme, with cyanovaleric acid); Comamonas testosteroni [Stevens 2003]
- 1024 µmol/min/mg (inducer: NH4Cl (75 mM)); Rhodococcus sp. [Wang 2007a]
- 109 µmol/min/mg (cell extract supernatant containing recombinant His-tagged EAK-16 N-terminal fusion enzyme variant, pH 7.5, 20°C); Pseudomonas putida [Liu 2014]
- 11.04 µmol/min/mg (pH 7.4, 10°C); Microbacterium imperiale [Cantarella 2004]
- 11.8 µmol/min/mg (+/- 6.5, in nmol/min per g fresh weight (foliage)); Sinapis alba [Agerbirk 2007]
- 110 µmol/min/mg (+/- 10, substrate: 5-cyanovaleric acid, NilCo); Comamonas testosteroni [Sari 2007]
- 110 µmol/min/mg (cell extract supernatant containing recombinant His-tagged wild-type enzyme, pH 7.5, 20°C); Pseudomonas putida [Liu 2014]
- 1136 µmol/min/mg (inducer: acrylonitrile (50 mM)); Rhodococcus sp. [Wang 2007a]
- 116 µmol/min/mg (strain 02-10101, in presence of crotonamide, pH 7.5, temperature not specified in the publication); Mesorhizobium loti [Kobayashi 1995]
- 12.3 µmol/min/mg (acrylonitrile (100 g/l)); Rhodococcus sp. [Wang 2007a]
- 1260 µmol/min/mg (crystallized enzyme); Rhodococcus sp. [Endo 1989]
- 128.7 µmol/min/mg (S122C strain 2); Nocardia sp. [Yu 2006]
- 13 µmol/min/mg (cell extract supernatant containing recombinant His-tagged ELK-16 N-terminal fusion enzyme variant, pH 7.5, 20°C); Pseudomonas putida [Liu 2014]
- 13.1 µmol/min/mg (wild-type, substrate 1-naphthonitrile, pH 7.4, 25°C); Pseudonocardia thermophila [Ma 2022]
- 13.7 µmol/min/mg (purified native enzyme, pH 7.5, temperature not specified in the publication); Agrobacterium tumefaciens [Kobayashi 1995]
- 1325 µmol/min/mg (in the presence of 0.035 mM n-butyric acid); Brevibacterium sp. [Kopf 1996]
- 133.2 µmol/min/mg (S122C strain 1); Nocardia sp. [Yu 2006]
- 1358 µmol/min/mg (inducer: NH4Cl (75 mM) and acrylonitrile (50 mM)); Rhodococcus sp. [Wang 2007a]
- 14.4 µmol/min/mg (wild-type, substrate pentanenitrile, pH 7.4, 25°C); Pseudonocardia thermophila [Ma 2022]
- 15 µmol/min/mg (+/- 5, substrate: 2-nitro-5-thiocyanato-benzoic acid, NilCo); Comamonas testosteroni [Sari 2007]
- 15 µmol/min/mg (+/- 5, substrate: 2-nitro-5-thiocyanato-benzoic acid, NilFe); Comamonas testosteroni [Sari 2007]
- 1590 µmol/min/mg (purified enzyme); Pseudomonas putida [Payne 1997]
- 16.2 µmol/min/mg (purified native enzyme, pH 7.8, 41°C); Aplysina cavernicola [Lipowicz 2013]
- 1600 µmol/min/mg (purified enzyme); Brevibacterium sp. [Moreau 1993]
- 168 µmol/min/mg (strain 02-10101, in absence of crotonamide, pH 7.5, temperature not specified in the publication); Mesorhizobium loti [Kobayashi 1995]
- 176 µmol/min/mg (wild-type, substrate benzonitrile, pH 7.4, 25°C); Pseudonocardia thermophila [Ma 2022]
- 1840 µmol/min/mg (crystallized enzyme); Pseudomonas chlororaphis [Nagasawa 1987b]
- 189.2 µmol/min/mg (control strain 1); Nocardia sp. [Yu 2006]
- 1890 µmol/min/mg; Brevibacterium sp. [Nagasawa 1986]
- 192 µmol/min/mg (strain F28, substrate acrylonitrile); Mesorhizobium sp. [Feng 2008]
- 195.1 µmol/min/mg (control strain 2); Nocardia sp. [Yu 2006]
- 1982 µmol/min/mg (wild-type, substrate hexanenitrile, pH 7.4, 25°C); Pseudonocardia thermophila [Ma 2022]
- 2.4 µmol/min/mg (purified recombinant wild-type apo-H-NHase, pH 7.5, 20°C); Rhodococcus rhodochrous [Zhou 2010]
- 2.6 µmol/min/mg (+/- 0.2, acrylonitrile, 50 mM, coupled assay with amidase); Rhodococcus sp. [Okamoto 2007]
- 2.8 µmol/min/mg (+/- 0.2, acrylonitrile, 50 mM, HPLC-based assay); Rhodococcus sp. [Okamoto 2007]
- 2.8 µmol/min/mg (purified recombinant V5L mutant apo-H-NHase, pH 7.5, 20°C); Rhodococcus rhodochrous [Zhou 2010]
- 20.6 µmol/min/mg (acrylamide (100 g/l)); Rhodococcus sp. [Wang 2007a]
- 2000 µmol/min/mg (purified enzyme); Brevibacterium sp. [Duran 1992]
- 203 µmol/min/mg (wild-type, substrate 2-cyanopyrazine, pH 7.4, 25°C); Pseudonocardia thermophila [Ma 2022]
- 217.2 µmol/min/mg (wild-type, substrate 2-cyanopyridine, pH 7.4, 30°C); Caldalkalibacillus thermarum [Cheng 2021]
- 225.9 µmol/min/mg (wild-type, substrate cyanopyrazine, pH 7.4, 30°C); Caldalkalibacillus thermarum [Cheng 2021]
- 23.2 µmol/min/mg (methacrylamide-induced enzyme activity, no activity in absence of methacrylamide); Pseudomonas chlororaphis [Sakashita 2008]
- 2463 µmol/min/mg (wild-type, substrate acrylonitrile, pH 7.4, 25°C); Pseudonocardia thermophila [Ma 2022]
- 26.61 µmol/min/mg (purified recombinant enzyme, pH 8.0, 25°C, substrate 3-cyanopyridine); Pseudomonas putida [Pei 2014]
- 27.99 µmol/min/mg (acrylonitrile (30 g/l)); Rhodococcus sp. [Wang 2007a]
- 270 µmol/min/mg (purified recombinant V5L mutant R-H-NHase, pH 7.5, 20°C); Rhodococcus rhodochrous [Zhou 2010]
- 275 µmol/min/mg (purified recombinant wild-type R-H-NHase, pH 7.5, 20°C); Rhodococcus rhodochrous [Zhou 2010]
- 3.8-4.6 µmol/min/mg (with 0.5% ammonium sulfate or acetonitrile in the incubation medium); Rhodococcus sp. [Kaakeh 1991]
- 315.2 µmol/min/mg; Corynebacterium pseudodiphtheriticum [Li 1992]
- 371 µmol/min/mg (purified enzyme); Rhodococcus rhodochrous [Nagasawa 1991]
- 372 µmol/min/mg (purified recombinant His-tagged ELK-16 N-terminal fusion enzyme variant, pH 7.5, 20°C); Pseudomonas putida [Liu 2014]
- 383.8 µmol/min/mg (wild-type, substrate 3-cyanopyridine, pH 7.4, 30°C); Caldalkalibacillus thermarum [Cheng 2021]
- 4.16 µmol/min/mg (cell-free extract, at pH 8.0, at 40°C); Rhodococcus rhodochrous [Prasad 2009]
- 4.9 µmol/min/mg (with 0.5% acetonitrile and 0.5% yeast extract); Rhodococcus sp. [Kaakeh 1991]
- 426 µmol/min/mg (purified recombinant His-tagged EAK-16 N-terminal fusion enzyme variant, pH 7.5, 20°C); Pseudomonas putida [Liu 2014]
- 429 µmol/min/mg (purified recombinant His-tagged EAK-16 C-terminal fusion enzyme variant, pH 7.5, 20°C); Pseudomonas putida [Liu 2014]
- 439 µmol/min/mg (purified recombinant His-tagged wild-type enzyme, pH 7.5, 20°C); Pseudomonas putida [Liu 2014]
- 439 µmol/min/mg (purified recombinant wild-type enzyme, pH 7.5, 20°C); Pseudomonas putida [Cui 2014]
- 45.2 µmol/min/mg (substrate: 3-cyanopyridine, 35°C, pH 6.5); Klebsiella oxytoca [Guo 2015]
- 45.8 µmol/min/mg (wild-type, substrate cinnamonitrile, pH 7.4, 25°C); Pseudonocardia thermophila [Ma 2022]
- 46.83 µmol/min/mg (after 11.3fold purification, at pH 8.0, at 40°C); Rhodococcus rhodochrous [Prasad 2009]
- 483 µmol/min/mg (purified recombinant chimeric mutant 3ABC, pH 7.5, 20°C); Pseudomonas putida [Cui 2014]
- 485 µmol/min/mg (purified enzyme); Rhodococcus sp. [Kaakeh 1991]
- 5.21 µmol/min/mg (with the addition of 0.1% w/v CoCl2); Rhodococcus rhodochrous [Nagasawa 1988]
- 5.32 µmol/min/mg (strain 02-10055, in presence of crotonamide, pH 7.5, temperature not specified in the publication); Mesorhizobium loti [Kobayashi 1995]
- 5.4 µmol/min/mg (wild-type, substrate thiacloprid, pH 7.4, 25°C); Pseudonocardia thermophila [Ma 2022]
- 5.7 µmol/min/mg (+/- 0.2, acetonitrile, 50 mM, HPLC-based assay); Rhodococcus sp. [Okamoto 2007]
- 5.9 µmol/min/mg (+/- 0.4, acetonitrile, 50 mM, coupled assay with amidase); Rhodococcus sp. [Okamoto 2007]
- 535 µmol/min/mg (purified recombinant enzyme, pH 8.0, 25°C, substrate valeronitrile); Pseudomonas putida [Pei 2014]
- 553 µmol/min/mg (purified recombinant enzyme, pH 8.0, 25°C, substrate 4-chlorobutyronitrile); Pseudomonas putida [Pei 2014]
- 579 µmol/min/mg; Rhodococcus rhodochrous [Wieser 1998]
- 6.8 µmol/min/mg (recombinant enzyme, with 2-nitro-5-thiocyanato-benzoic acid); Comamonas testosteroni [Stevens 2003]
- 6.89 µmol/min/mg (strain 02-10055, in absence of crotonamide, pH 7.5, temperature not specified in the publication); Mesorhizobium loti [Kobayashi 1995]
- 608.2 µmol/min/mg (mutant L48H, substrate 2-cyanopyridine, pH 7.4, 30°C); Caldalkalibacillus thermarum [Cheng 2021]
- 614 µmol/min/mg (purified recombinant chimeric mutant 3AB, pH 7.5, 20°C); Pseudomonas putida [Cui 2014]
- 6290 µmol/min/mg (after 7.5fold purification towards methacrylonitrile, in 50 mM Tris-HCl (pH 7.5)); Rhodococcus equi [Rzeznicka 2010]
- 66.6 µmol/min/mg (+/- 32.0, in nmol/min per g fresh weight (foliage)); Sinapis arvensis [Agerbirk 2007]
- 66.7 µmol/min/mg (wild-type, substrate 3-cyanopyrazine, pH 7.4, 25°C); Pseudonocardia thermophila [Ma 2022]
- 666 µmol/min/mg (wild-type, substrate isobutyronitrile, pH 7.4, 25°C); Pseudonocardia thermophila [Ma 2022]
- 686 µmol/min/mg (purified native enzyme from strain F28, substrate acrylonitrile); Mesorhizobium sp. [Feng 2008]
- 690.5 µmol/min/mg (mutant L48H, substrate cyanopyrazine, pH 7.4, 30°C); Caldalkalibacillus thermarum [Cheng 2021]
- 7.7 µmol/min/mg (native enzyme, with 2-nitro-5-thiocyanato-benzoic acid); Comamonas testosteroni [Stevens 2003]
- 775 µmol/min/mg (purified recombinant enzyme, pH 8.0, 25°C, substrate isobutyronitrile); Pseudomonas putida [Pei 2014]
- 829.5 µmol/min/mg (purified protein); Rhodococcus sp. [Song 2007b]
- 844 µmol/min/mg (crude cell extract towards methacrylonitrile, in 50 mM Tris-HCl (pH 7.5)); Rhodococcus equi [Rzeznicka 2010]
- 860 µmol/min/mg (partially purified enzyme); Rhodococcus erythropolis [Choi 2008]
- 867 µmol/min/mg; Rhodococcus sp. [Hjort 1990]
- 9.17 µmol/min/mg; Arthrobacter sp. [Asano 1982]
- 902.3 µmol/min/mg (mutant L48H, substrate 3-cyanopyridine, pH 7.4, 30°C); Caldalkalibacillus thermarum [Cheng 2021]
- 924 µmol/min/mg (control, no inducer); Rhodococcus sp. [Wang 2007a]
- 94.3 µmol/min/mg (W47E strain 1); Nocardia sp. [Yu 2006]
- 941 µmol/min/mg (purified recombinant enzyme, pH 8.0, 25°C, substrate acrylonitrile); Pseudomonas putida [Pei 2014]
- 95 µmol/min/mg (native enzyme, with cyanovaleric acid); Comamonas testosteroni [Stevens 2003]
- 96.8 µmol/min/mg (W47E strain 2); Nocardia sp. [Yu 2006]
- 97 µmol/min/mg (purified co-substituted enzyme); Rhodococcus sp. [Nojiri 1999]

Function:
- in Co-type NHase, the side-chain of alphaThr109, located iin the cysteine cluster region, undergoes a hydrophobic interaction with the side-chain of alphaVal136. The hydroxyl group of residue alphaTyr114, located near the cysteine cluster region, forms hydrogen bonds with the main-chain oxygen atoms of alphaLeu119 and alphaLeu121, via a water molecule; Pseudonocardia thermophila [Miyanaga 2004]
- incorporation of cobalt into L-NHase in a mode of post-translational maturation, i.e. self-subunit swapping. NhlE is recognized as a self-subunit swapping chaperone, mechanism, detailed overview; Rhodococcus rhodochrous [Zhou 2010]
- structural modeling, overview; Pseudonocardia thermophila [Martinez 2014]
- the alpha-subunit is the minimal sequence needed for nitrile hydration providing a simplified scaffold to study the mechanism and posttranslational modification of this important class of catalysts; Streptomyces rimosus [Nelp 2014]
- evolution (because of the absence of sequence similarity between the Co- and Fe-type NHase activators, the two types of NHases might be assembled and maturated by different molecular mechanisms); Pseudomonas putida [Pei 2014]
- evolution (mass spectrometry of the primary structure of the studied NHases does not reveal any homology to known NHases); Aplysina cavernicola [Lipowicz 2013]
- evolution (toyocamycin nitrile hydratase is a unique three-subunit member of the nitrile hydratase family); Streptomyces rimosus [Nelp 2014]
- metabolism (hydrolysis mediated by nitrilase, NHase, and amidase is the most common way for nitrile degradation); Pseudonocardia thermophila, Rhodococcus erythropolis [Zhang 2013]
- metabolism (the enzyme is important in the indole-3-acetic acid biosynthesis pathway together with the nitrilase, EC 3.5.5.1, which produces indole-3-amide, but also indole-3-acetic acid , overview); Pseudomonas sp. [Duca 2014]
- physiological function (formation of aeroplysinin-1 and of the corresponding dienone amide is part of the chemical defence system of the mediterrenean sponge Aplysina cavernicola); Aplysina cavernicola [Lipowicz 2013]
- physiological function (toyocamycin nitrile hydratase is involved in the biosynthesis of pyrrolopyrimidine antibiotics); Streptomyces rimosus [Nelp 2014]
- the recombinant enzyme shows almost the same specific activity and other properties as the native enzyme. Structure of the active center of the recombinant enzyme, overview; Pseudonocardia thermophila [Miyanaga 2001]

Expression:
- down-regulated (no activity in presence of crotonamide in strain 03-03119); Rhizobium leguminosarum [Kobayashi 1995]
- down-regulated (no activity in strain 03-03046 in presence of crotonamide); Sinorhizobium meliloti [Kobayashi 1995]
- up-regulated (analysis of optimal growth conditions: glycerol, mannitol, sorbitol, lactose, sucrose, citrate, acetate, succinate induce the enzyme production, as well as KH2PO4, K2HPO4 MgSO4, FeCl3, and CoCl2 addition to the medium at pH 7.0-9.0, 25°C, kinetics, overview); Rhodococcus erythropolis [Kamble 2010]
- up-regulated (no activity in strain 02-10041 in absence of crotonamide); Rhizobium leguminosarum [Kobayashi 1995]

Localisation:
- cytoplasm; Rhodococcus sp. [Kaakeh 1991]
- intracellular; Arthrobacter sp., Corynebacterium nitrilophilus [Asano 1982, Amarant 1989]

Source tissue:
- analysis of optimal growth conditions: glycerol, mannitol, sorbitol, lactose, sucrose, citrate, acetate, succinate increase enzyme production, as well as KH2PO4, K2HPO4 MgSO4, FeCl3, and CoCl2 addition to the medium at pH 7.0-9.0, 25°C, kinetics, overview; Rhodococcus erythropolis [Kamble 2010]
- optimum growth temperature of strain F28 is 37°C; Mesorhizobium sp. [Feng 2008]
- optimum growth temperature of the bacterium is 25°C to 30°C, but it is able to grow at 4°C; Pseudomonas sp. [Duca 2014]
- culture condition (optimum growth temperature of the bacterium is 25°C to 30°C, but it is able to grow at 4°C); Pseudomonas sp. [Duca 2014]

Post-translational modification:
- alphaCys112 is modified to a cysteine-sulfinic acid in both recombinant and native enzymes; Rhodococcus sp. [Nojiri 1999]
- two cysteine ligands, alphaCys112 and alphaCys114, are oxidized to a cysteine sulfinic acid and a cysteine sulfenic acid, respectively. Cysteine sulfinic acid in 112 is responsible for the catalytic activity. First metalloprotein having posttranslationally modified cysteine ligands; Rhodococcus sp. [Murakami 2000]
- side-chain modification (alphaCys112 and alphaCys114 are modified to cysteine sulfinic acids and isobutyronitrile is included in active site, evidence from crystallographic data); Rhodococcus erythropolis [Song 2007a]

Variants:
- Fe of an Fe-dependent recombinant nitrile hydratase (wild-type, NilFe) is replaced by Co generating an Co-substituted enzyme (NilCo); Comamonas testosteroni [Sari 2007]
- construction of an amidase-negative, amiE-, recombinant strain TH3 with 25% increased nitrile hydratase activity and 60% reduced amidase activity compared to the wild-type strain TH. Usage of TH3 free cells as biocatalysts at 18°C for acrylamide production, increased by 23% and 87% reduced acrylic acid by-product formation conmpared to the wild-type; Rhodococcus ruber [Ma 2010]
- homologous protein fragment swapping method is used for the improvement of the stability of NHase from Pseudomonas putida NRRL-18668, site targeted amino recombination software and molecular dynamics are used for determination of the crossover sites for fragment recombination, overview. One thermophilic NHase fragment M1 to G98 from Comamonas testosteroni 5-MGAM-4D and two fragments K165-V196 and K165-D209 from Pseudonocardia thermophila JCM3095 are selected to swap the corresponding fragments of Pseudomonas putida NHase. The chimeric NHases show 1.4 to 3.5fold enhancement in thermostability, some show reduced activity and product inhibition compared to wild-type Pseudomonas putida NHase. But mutants 3AB and 3ABC show increased activity due to altered secondary structure compared to the Pseudomonas putida wild-type; Comamonas testosteroni, Pseudonocardia thermophila [Cui 2014]
- homologous protein fragment swapping method is used for the improvement of the stability of NHase from Pseudomonas putida NRRL-18668, site targeted amino recombination software and molecular dynamics are used for determination of the crossover sites for fragment recombination, overview. One thermophilic NHase fragment M1 to G98 from Comamonas testosteroni 5-MGAM-4D and two fragments K165-V196 and K165-D209 from Pseudonocardia thermophila JCM3095 are selected to swap the corresponding fragments of Pseudomonas putida NHase. The chimeric NHases show 1.4 to 3.5fold enhancement in thermostability, some show reduced activity and product inhibition compared to wild-type Pseudomonas putida NHase. But mutants 3AB and 3ABC show increased activity due to altered secondary structure compared to the wild-type; Pseudomonas putida [Cui 2014]
- improvement of thermal stability of the industrialized mesophilic NHase by introducing stable salt-bridge interactions into its thermal sensitive regions; Bacillus sp. (in: Bacteria), Pseudonocardia thermophila [Liu 2008]
- the chimeric NHase (SBpNHase) from the thermal sensitive nitrile hydratasese from Bordetella petrii and the relatively thermal-stable nitrile hydratases from Pseudonocardia thermophila is constructed by swapping the corresponding C-domains; Bordetella petrii, Pseudonocardia thermophila [Sun 2016a]
- the thermostability and product tolerance of nitrile hydratase are enhanced by fusing with two of the self-assembling amphipathic peptides, EAK16 (AEAEAKAKAEAEAKAK) at the N- and C-terminus and ELK16 (LELELKLKLELELKLK) at the N-terminus. When self-assembling amphipathic peptide ELK16 is fused to the N-terminus of the enzymes beta-subunit, the resultant enzyme (SAP-NHase-2) becomes an active inclusion body, while EAK16 does not affect the enzyme solubility when fused to the enzyme's C-terminus (SAP-NHase-10) or N-termninus (AP-NHase-1) of the beta-subunit; Pseudomonas putida [Liu 2014]
- transfer of stabilized salt-bridge interactions from three deformation-prone thermal-sensitive regions (A1, A2 and A3 in beta-subunit) of the thermophilic NHase 1V29 from Bacillus SC-105-1 and 1UGQ from Pseudonocardia thermophila JCM3095 into industrialized mesophilic NHase-TH from Rhodococcus ruber TH; Pseudonocardia thermophila, Bacillus sp. (in: Bacteria) [Chen 2012]
- transfer of stabilized salt-bridge interactions from three deformation-prone thermal-sensitive regions (A1, A2 and A3 in beta-subunit) of the thermophilic NHase 1V29 from Bacillus SC-105-1 and 1UGQ from Pseudonocardia thermophila JCM3095 into industrialized mesophilic NHase-TH from Rhodococcus ruber TH. Three types of salt bridge - active center-adjacent (in A1), internal neighboring-residue-bridged (in A2) and C-terminal-residue-bridged (A3) - are constructed in NHase-TH. A C-terminal salt-bridge strategy is powerful for enzyme stability intensification through triggering global changes of the salt bridge networks, molecular dynamic simulation, overview; Rhodococcus ruber [Chen 2012]
- A129R (mutation in subunit beta, mutant exhibits an expanded substrate scope, especially toward bulky nitrile substrates. The amino acid residue located at the entrance of the substrate access tunnel is a key factor in enzyme catalytic performance); Pseudonocardia thermophila [Ma 2022]
- A51L (wild-type enzyme catalyzes the conversion of (S)-mandelamide with an enantiomeric excess of 52.6%, the beta-subunit mutant enzyme catalyzes the reaction with an enantiomeric excess of 74.3%); Rhodococcus rhodochrous [Cheng 2018a]
- alphaD164N (site-directed mutagenesis); Pseudomonas putida [Brodkin 2011]
- alphaE168Q (site-directed mutagenesis); Pseudomonas putida [Brodkin 2011]
- alphaR170Q (site-directed mutagenesis); Pseudomonas putida [Brodkin 2011]

References:
[Asano 1982] Asano, Y.; Fujishiro, K.; Tani, Y.; Yamada, H. Aliphatic nitrile hydratase from Arthrobacter sp. J-1. Purification and characterization (1982), Agric. Biol. Chem., 46, 1165-1174.
[Amarant 1989] Amarant, T.; Vered, Y.; Bohak, Z. Substrates and inhibitors of the nitrile hydratase and amidase of Corynebacterium nitrilophilus (1989), Biotechnol. Appl. Biochem., 11, 49-59.
[Nakajima 1987] Nakajima, Y.; Doi, T.; Satoh, Y.; Fujiwara, A.; Watanabe, I. Photoactivation of nitrile hydratase in Cornebacterium sp. N-774 (1987), Chem. Lett., 9, 1767-1770.
[Hjort 1990] Hjort, C.M.; Godtfredsen, S.E.; Emborg, C. Isolation and characterization of a nitrile hydratase from Rhodococcus sp. (1990), J. Chem. Technol. Biotechnol., 48, 217-226.
[Li 1992] Li, W.Z.; Zhang, Y.Q.; Yang, H.F. Formation and purification of nitrile hydratase from Corynebacterium pseudodiphteritium ZBB-41 (1992), Appl. Biochem. Biotechnol., 36, 171-181.
[Nagasawa 1986] Nagasawa, T.; Ryuno, K.; Yamada, H. Nitrile hydratase of Brevibacterium R312 -Purification and characterization- (1986), Biochem. Biophys. Res. Commun., 139, 1305-1312.
[Nagasawa 1988] Nagasawa, T.; Takeuchi, K.; Yamada, H. Occurrence of a cobalt-induced and cobalt-containing nitrile hydratase in Rhodococcus rhodochrous J1 (1988), Biochem. Biophys. Res. Commun., 155, 1008-1016.
[Kaakeh 1991] Kaakeh, M.R.; Legras, J.L.; Duran, R.; Chion, Ch.K.N.C.K.; Arnaud, A.; Galzy, P. Purification and properties of the nitrile hydratase of a new strain of Rhodococcus sp. (1991), Zentralbl. Mikrobiol., 146, 89-98.
[Moreau 1993] Moreau, J.L.; Azza, S.; Arnaud, A.; Galzy, P. Purification and characterization of nitrile hydratase of a mutant strain of Brevibacterium sp. (1993), J. Basic Microbiol., 33, 323-329.
[Duran 1992] Duran, R.; Chion, C.K.N.C.K.; Bigey, F.; Arnaud, A.; Galzy, P. The N-terminal amino acid sequences of Brevibacterium sp. R312 nitrile hydratase (1992), J. Basic Microbiol., 32, 13-19.
[Nagasawa 1991] Nagasawa, T.; Takeuchi, K.; Yamada, H. Characterization of a new cobalt-containing nitrile hydratase purified from urea-induced cells of Rhodococcus rhodochrous J1 (1991), Eur. J. Biochem., 196, 581-589.
[Nagasawa 1987b] Nagasawa, T.; Nanba, H.; Ryuno, K.; Takeuchi, K.; Yamada, H. Nitrile hydratase of Pseudomonas chlororaphis B23. Purification and characterization (1987), Eur. J. Biochem., 162, 691-698.
[Endo 1989] Endo, T.; Watanabe, I. Nitrile hydratase of Rhodococcus sp. N-774. Purification and amino acid sequences (1989), FEBS Lett., 243, 61-64.
[Murakami 2000] Murakami, T.; Nojiri, M.; Nakayama, H.; Odaka, M.; Yohda, M.; Dohmae, N.; Takio, K.; Nagamune, T.; Endo, I. Post-translational modification is essential for catalytic activity of nitrile hydratase (2000), Protein Sci., 9, 1024-1030.
[Stevens 2003] Stevens, J.M.; Rao Saroja, N.; Jaouen, M.; Belghazi, M.; Schmitter, J-M.; Mansuy, D.; Artaud, I.; Sari, M-A. Chaperone-assisted expression, purification, and characterization of recombinant nitrile hydratase NI1 from Comamonas testosteroni (2003), Protein Expr. Purif., 29, 70-76.
[Yamada 1996] Yamada, H.; Kobayashi, M. Nitrile hydratase and its application to industrial production of acrylamide (1996), Biosci. Biotechnol. Biochem., 60, 1391-1400.
[Nojiri 1999] Nojiri, M.; Yohda, M.; Odaka, M.; Matsushita, Y.; Tsujimura, M.; Yoshida, T.; Dohmae, N.; Takio, K.; Endo, I. Functional expression of nitrile hydratase in Escherichia coli: requirement of a nitrile hydratase activator and post-translational modification of a ligand cysteine (1999), J. Biochem., 125, 696-704.
[Kopf 1996] Kopf, M-A.; Bonnet, D.; Artaud, I.; Pétré, D.; Mansuy, D. Key role of alkanoic acids on the spectral properties, activity, and active-site stability of iron-containing nitrile hydratase from Brevibacterium R312 (1996), Eur. J. Biochem., 240, 239-244.
[Wieser 1998] Wieser, M.; Takeuchi, K.; Wada, Y.; Yamada, H.; Nagasawa, T. Low-molecular-mass nitrile hydratase from Rhodococcus rhodochrous J1: purification, substrate specificity and comparison with the analogous high-molecular-mass enzyme (1998), FEMS Microbiol. Lett., 169, 17-22.
[Payne 1997] Payne, M.S.; Wu, S.; Fallon, R.D.; Tudor, G.; Stieglitz, B.; Turner, I.M., Jr.; Nelson, M.J. A stereoselective cobalt-containing nitrile hydratase (1997), Biochemistry, 36, 5447-5454.
[Miyanaga 2004] Miyanaga, A.; Fushinobu, S.; Ito, K.; Shoun, H.; Wakagi, T. Mutational and structural analysis of cobalt-containing nitrile hydratase on substrate and metal binding (2004), Eur. J. Biochem., 271, 429-438.
[Cantarella 2004] Cantarella, M.; Cantarella, L.; Gallifuoco, A.; Frezzini, R.; Spera, A.; Alfani, F. A study in UF-membrane reactor on activity and stability of nitrile hydratase from Microbacterium imperiale CBS 498-74 resting cells for propionamide production (2004), J. Mol. Catal. B, 29, 105-113.
[Song 2007a] Song, L.; Wang, M.; Shi, J.; Xue, Z.; Wang, M.X.; Qian, S. High resolution X-ray molecular structure of the nitrile hydratase from Rhodococcus erythropolis AJ270 reveals posttranslational oxidation of two cysteines into sulfinic acids and a novel biocatalytic nitrile hydration mechanism (2007), Biochem. Biophys. Res. Commun., 362, 319-324.
[Song 2007b] Song, L.; Wang, M.; Yang, X.; Qian, S. Purification and characterization of the enantioselective nitrile hydratase from Rhodococcus sp. AJ270 (2007), Biotechnol. J., 2, 717-724.
[Song 2007c] Song, L.; Yuan, H.J.; Coffey, L.; Doran, J.; Wang, M.X.; Qian, S.; OReilly, C. Efficient expression in E. coli of an enantioselective nitrile hydratase from Rhodococcus erythropolis (2007), Biotechnol. Lett., 30, 755-762.
[Wang 2007a] Wang, C.; Zhang, G.; Xu, X.; Li, C. Inducing expression and reaction characteristic of nitrile hydratase from Rhodococcus sp. SHZ-1 (2007), Chin. J. Chem. Engin., 15, 573-578.
[Yeom 2007] Yeom, S.; Kim, H.; Oh, D. Enantioselective production of 2,2-dimethylcyclopropane carboxylic acid from 2,2-dimethylcyclopropane carbonitrile using the nitrile hydratase and amidase of Rhodococcus erythropolis ATCC 25544 (2007), Enzyme Microb. Technol., 41, 842-848.
[Agerbirk 2007] Agerbirk, N.; Olsen, C.E.; Topbjerg, H.B.; S?rensen, J.C. Host plant-dependent metabolism of 4-hydroxybenzylglucosinolate in Pieris rapae: substrate specificity and effects of genetic modification and plant nitrile hydratase (2007), Insect Biochem. Mol. Biol., 37, 1119-1130.
[Sari 2007] Sari, M.A.; Jaouen, M.; Saroja, N.R.; Artaud, I. Influence of cobalt substitution on the activity of iron-type nitrile hydratase: are cobalt type nitrile hydratases regulated by carbon monoxide? (2007), J. Inorg. Biochem., 101, 614-622.
[Yu 2006] Yu, H.; Shi, Y.; Luo, H.; Tian, Z.; Zhu, Y.; Shen, Z. An over expression and high efficient mutation system of a cobalt-containing nitrile hydratase (2006), J. Mol. Catal. B, 43, 80-85.
[Okamoto 2007] Okamoto, S.; Eltis, L.D. Purification and characterization of a novel nitrile hydratase from Rhodococcus sp. RHA1 (2007), Mol. Microbiol., 65, 828-838.
[Sakashita 2008] Sakashita, T.; Hashimoto, Y.; Oinuma, K.; Kobayashi, M. Transcriptional regulation of the nitrile hydratase gene cluster in Pseudomonas chlororaphis B23 (2008), J. Bacteriol., 190, 4210-4217.
[Choi 2008] Choi, Y.H.; Uhm, K.; Kim, H. Biochemical characterization of Rhodococcus erythropolis N'4 nitrile hydratase acting on 4-chloro-3-hydroxybutyronitrile (2008), J. Mol. Catal. B, 55, 157-163.
[Liu 2008] Liu, J.; Yu, H.; Shen, Z. Insights into thermal stability of thermophilic nitrile hydratases by molecular dynamics simulation (2008), J. Mol. Graph. Model., 27, 529-535.
[Feng 2008] Feng, Y.; Chen, P.; Wen, F.; Hsiao, W.; Lee, C. Nitrile hydratase from Mesorhizobium sp. F28 and its potential for nitrile biotransformation (2008), Process Biochem., 43, 1391-1397.
[Rzeznicka 2010] Rzeznicka, K.; Schaetzle, S.; Boettcher, D.; Klein, J.; Bornscheuer, U.T. Cloning and functional expression of a nitrile hydratase (NHase) from Rhodococcus equi TG328-2 in Escherichia coli, its purification and biochemical characterisation (2010), Appl. Microbiol. Biotechnol., 85, 1417-1425.
[Ma 2010] Ma, Y.; Yu, H.; Pan, W.; Liu, C.; Zhang, S.; Shen, Z. Identification of nitrile hydratase-producing Rhodococcus ruber TH and characterization of an amiE-negative mutant (2010), Biores. Technol., 101, 285-291.
[Prasad 2009] Prasad, S.; Raj, J.; Bhalla, T. Purification of a hyperactive nitrile hydratase from resting cells of Rhodococcus rhodochrous PA-34 (2009), Indian J. Microbiol., 49, 237-242.
[Zhou 2010] Zhou, Z.; Hashimoto, Y.; Cui, T.; Washizawa, Y.; Mino, H.; Kobayashi, M. Unique biogenesis of high-molecular mass multimeric metalloenzyme nitrile hydratase: intermediates and a proposed mechanism for self-subunit swapping maturation (2010), Biochemistry, 49, 9638-9648.
[Brodkin 2011] Brodkin, H.R.; Novak, W.R.; Milne, A.C.; DAquino, J.A.; Karabacak, N.M.; Goldberg, I.G.; Agar, J.N.; Payne, M.S.; Petsko, G.A.; Ondrechen, M.J.; Ringe, D. Evidence of the participation of remote residues in the catalytic activity of Co-type nitrile hydratase from Pseudomonas putida (2011), Biochemistry, 50, 4923-4935.
[Kamble 2010] Kamble, A.L.; Meena, V.S.; Banerjee, U.C. Effect of agitation and aeration on the production of nitrile hydratase by Rhodococcus erythropolis MTCC 1526 in a stirred tank reactor (2010), Lett. Appl. Microbiol., 51, 413-420.
[Kobayashi 1995] Kobayashi, M.; Suzuki, T.; Fujita, T.; Masuda, M.; Shimizu, S. Occurrence of enzymes involved in biosynthesis of indole-3-acetic acid from indole-3-acetonitrile in plant-associated bacteria, Agrobacterium and Rhizobium (1995), Proc. Natl. Acad. Sci. USA, 92, 714-718.
[Zhang 2013] Zhang, Y.; Zeng, Z.; Zeng, G.; Liu, X.; Chen, M.; Liu, L.; Liu, Z.; Xie, G. Enzyme-substrate binding landscapes in the process of nitrile biodegradation mediated by nitrile hydratase and amidase (2013), Appl. Biochem. Biotechnol., 170, 1614-1623.
[Duca 2014] Duca, D.; Rose, D.R.; Glick, B.R. Characterization of a nitrilase and a nitrile hydratase from Pseudomonas sp. UW4 that converts indole-3-acetonitrile to produce indole-3-acetic acid (2014), Appl. Environ. Microbiol., 80, 4640-4649.
[Miyanaga 2001] Miyanaga, A.; Fushinobu,S.; Ito, K.; Wakagi, T. Crystal structure of cobalt-containing nitrile hydratase (2001), Biochem. Biophys. Res. Commun., 288, 1169-1174.
[Cui 2014] Cui, Y.; Cui, W.; Liu, Z.; Zhou, L.; Kobayashi, M.; Zhou, Z. Improvement of stability of nitrile hydratase via protein fragment swapping (2014), Biochem. Biophys. Res. Commun., 450, 401-408.
[Nelp 2014] Nelp, M.T.; Astashkin, A.V.; Breci, L.A.; McCarty, R.M.; Bandarian, V. The alpha subunit of nitrile hydratase is sufficient for catalytic activity and post-translational modification (2014), Biochemistry, 53, 3990-3994.
[Martinez 2014] Martinez, S.; Wu, R.; Sanishvili, R.; Liu, D.; Holz, R. The active site sulfenic acid ligand in nitrile hydratases can function as a nucleophile (2014), J. Am. Chem. Soc., 136, 1186-1189.
[Liu 2014] Liu, Y.; Cui, W.; Liu, Z.; Cui, Y.; Xia, Y.; Kobayashi, M.; Zhou, Z. Enhancement of thermo-stability and product tolerance of Pseudomonas putida nitrile hydratase by fusing with self-assembling peptide (2014), J. Biosci. Bioeng., 118, 249-252.
[Chen 2012] Chen, J.; Yu, H.; Liu, C.; Liu, J.; Shen, Z. Improving stability of nitrile hydratase by bridging the salt-bridges in specific thermal-sensitive regions (2012), J. Biotechnol., 164, 354-362.
[Pei 2014] Pei, X.; Yang, L.; Xu, G.; Wang, Q.; Wu, J. Discovery of a new Fe-type nitrile hydratase efficiently hydrating aliphatic and aromatic nitriles by genome mining (2014), J. Mol. Catal. B, 99, 26-33.
[Lipowicz 2013] Lipowicz, B.; Hanekop, N.; Schmitt, L.; Proksch, P. An aeroplysinin-1 specific nitrile hydratase isolated from the marine sponge Aplysina cavernicola (2013), Mar. Drugs, 11, 3046-3067.
[Sun 2016a] Sun, W.; Zhu, L.; Chen, X.; Wu, L.; Zhou, Z.; Liu, Y. The stability enhancement of nitrile hydratase from Bordetella petrii by swapping the C-terminal domain of beta subunit (2016), Appl. Biochem. Biotechnol., 178, 1481-1487 .
[Kang 2014] Kang, M.S.; Han, S.S.; Kim, M.Y.; Kim, B.Y.; Huh, J.P.; Kim, H.S.; Lee, J.H. High-level expression in Corynebacterium glutamicum of nitrile hydratase from Rhodococcus rhodochrous for acrylamide production (2014), Appl. Microbiol. Biotechnol., 98, 4379-4387 .
[Cheng 2018a] Cheng, Z.; Peplowski, L.; Cui, W.; Xia, Y.; Liu, Z.; Zhang, J.; Kobayashi, M.; Zhou, Z. Identification of key residues modulating the stereoselectivity of nitrile hydratase toward rac-mandelonitrile by semi-rational engineering (2018), Biotechnol. Bioeng., 115, 524-535 .
[Guo 2015] Guo, F.; Wu, J.; Yang, L.; Xu, G. Overexpression of a nitrile hydratase from Klebsiella oxytoca KCTC 1686 in Escherichia coli and its biochemical characterization (2015), Biotechnol. Bioprocess Eng., 20, 995-1004 .
[Cheng 2021] Cheng, Z.; Jiang, S.; Zhou, Z. Substrate access tunnel engineering for improving the catalytic activity of a thermophilic nitrile hydratase toward pyridine and pyrazine nitriles (2021), Biochem. Biophys. Res. Commun., 575, 8-13.
[Ma 2022] Ma, D.; Cheng, Z.; Peplowski, L.; Han, L.; Xia, Y.; Hou, X.; Guo, J.; Yin, D.; Rao, Y.; Zhou, Z. Insight into the broadened substrate scope of nitrile hydratase by static and dynamic structure analysis (2022), Chem. Sci., 13, 8417-8428.